Reaction catalysed:
- 6-deoxy-6-sulfo-D-fructose 1-phosphate = (2S)-3-sulfolactaldehyde + dihydroxyacetone phosphate
Rhea reactions: 6-deoxy-6-sulfo-D-fructose 1-phosphate = (2S)-3-sulfolactaldehyde + dihydroxyacetone phosphate (RHEA:40515)
Cofactors recorded on its proteins: Zn(2+) (1)

Swiss-Prot proteins (6 in 6 organisms):
- Alkalicoccus urumqiensis (Bacillus urumqiensis): sqiA (A0A2P6MHY1)
- Escherichia coli (strain K12): yihT (P32141)
- Escherichia coli O157:H7: yihT (Q8X8D5)
- Salmonella typhi: yihT (Q8Z2T5)
- Salmonella typhimurium (strain LT2 / SGSC1412 / ATCC 700720): yihT (Q9L7R9)
- Shigella flexneri: yihT (Q83PF0)

This is EC 4.1.2.57, sulfofructosephosphate aldolase.
Class: Lyases (EC 4.-.-.-) > Carbon-carbon lyases (EC 4.1.-.-) > Aldehyde-lyases (EC 4.1.2.-)
Comments:
- The enzyme, characterized from the bacterium Escherichia coli, is involved in the degradation pathway of sulfoquinovose, the polar headgroup of sulfolipids found in the photosynthetic membranes of all higher plants, mosses, ferns, algae, and most photosynthetic bacteria, as well as the surface layer of some archaea.
